Left side:
- tauroursodeoxycholate (inside): CHEBI:132028; formula C26H44NO6S, charge -1; SMILES C[C@H](CCC(=O)NCCS(=O)(=O)[O-])[C@H]1CC[C@H]2[C@@H]3[C@@H](O)C[C@@H]4C[C@H](O)CC[C@]4(C)[C@H]3CC[C@]12C
- ATP [ATP(4−)]: CHEBI:30616; formula C10H12N5O13P3, charge -4; SMILES Nc1ncnc2c1ncn2[C@@H]1O[C@H](COP(=O)([O-])OP(=O)([O-])OP(=O)([O-])[O-])[C@@H](O)[C@H]1O
- H2O [water]: CHEBI:15377; formula H2O, charge 0; SMILES O
Right side:
- tauroursodeoxycholate (outside): CHEBI:132028; formula C26H44NO6S, charge -1; SMILES C[C@H](CCC(=O)NCCS(=O)(=O)[O-])[C@H]1CC[C@H]2[C@@H]3[C@@H](O)C[C@@H]4C[C@H](O)CC[C@]4(C)[C@H]3CC[C@]12C
- ADP [ADP(3−)]: CHEBI:456216; formula C10H12N5O10P2, charge -3; SMILES Nc1ncnc2c1ncn2[C@@H]1O[C@H](COP(=O)([O-])OP(=O)([O-])[O-])[C@@H](O)[C@H]1O
- phosphate [hydrogenphosphate]: CHEBI:43474; formula HO4P, charge -2; SMILES O=P([O-])([O-])O
- H(+) [hydron]: CHEBI:15378; formula H, charge 1; SMILES [H+]
Reaction SMILES (left to right): [H][C@@]12C[C@H](O)CC[C@]1(C)[C@@]1([H])CC[C@@]3(C)[C@@]([H])(CC[C@]3([H])[C@H](C)CCC(=O)NCCS(=O)(=O)[O-])[C@]1([H])[C@@H](O)C2.NC1=NC=NC2=C1N=CN2[C@@H]1O[C@H](COP(=O)([O-])OP(=O)([O-])OP(=O)([O-])[O-])[C@@H](O)[C@H]1O.[H]O[H]>>[H][C@@]12C[C@H](O)CC[C@]1(C)[C@@]1([H])CC[C@@]3(C)[C@@]([H])(CC[C@]3([H])[C@H](C)CCC(=O)NCCS(=O)(=O)[O-])[C@]1([H])[C@@H](O)C2.NC1=NC=NC2=C1N=CN2[C@@H]1O[C@H](COP(=O)([O-])OP(=O)([O-])[O-])[C@@H](O)[C@H]1O.O=P([O-])([O-])O.[H+]
Status: approved, transport across a membrane, chemically balanced.

Enzymes curated in Swiss-Prot (5 proteins, 5 organisms):
- Homo sapiens (Human): ABCB11, Bile salt export pump (O95342; physiological direction left-to-right; experimental; PMID:16332456, PMID:32203132)
- Mus musculus (Mouse): Abcb11, Bile salt export pump (Q9QY30; physiological direction left-to-right; experimental; PMID:23764895)
- Rattus norvegicus (Rat): Abcb11, Bile salt export pump (O70127; physiological direction left-to-right; experimental; PMID:16332456, PMID:9545351)
- Canis lupus familiaris (Dog) (Canis familiaris): Abcb11e, Bile salt export pump (B8K1W2; physiological direction left-to-right; by similarity)
- Oryctolagus cuniculus (Rabbit): ABCB11, Bile salt export pump (Q9N0V3; physiological direction left-to-right; by similarity)

Literature: PMID:16332456

These participants make up RHEA:50072: tauroursodeoxycholate(in) + ATP + H2O = tauroursodeoxycholate(out) + ADP + phosphate + H(+)
